EC 4.3.3.6: pyridoxal 5'-phosphate synthase (glutamine hydrolysing) (BRENDA) (part 2 of 2)
Reaction: D-ribose 5-phosphate + D-glyceraldehyde 3-phosphate + L-glutamine = pyridoxal 5'-phosphate + L-glutamate + 3 H2O + phosphate

Kim, S.; Kim, K.J. Crystal structure of Mycobacterium tuberculosis Rv2606c: a pyridoxal biosynthesis lyase (2013), Biochem. Biophys. Res. Commun., 435, 255-259.
Organisms: Mycobacterium tuberculosis, Mycobacterium tuberculosis H37Rv
Protein: pdxS (P9WII9) (gene Rv2606c) [Mycobacterium tuberculosis, Mycobacterium tuberculosis H37Rv]
Metals and ions: a glycerol molecule is bound at the active site of the enzyme structure through interactions with the conserved residues of Asp29 and Lys86 [Mycobacterium tuberculosis]
Function: malfunction (the disruption of the PdxS gene generates a vitamin B6 auxotrophic Mycobacterium tuberculosis mutant) [Mycobacterium tuberculosis]; metabolism (the organism synthesizes pyridoxal 5'-phosphate via the deoxyxylulose 5-phosphate (DXP)-dependent pathway) [Mycobacterium tuberculosis]; the overall structure of the protein, composed of a (beta/alpha)8-barrel and two small 310-helices, is quite similar to those of other PdxS proteins. Rv2606c and Rv2604c form a stable complex, suggesting that these proteins might function as pyridoxal biosynthesis lyase and glutamine amidotransferase, respectively [Mycobacterium tuberculosis]; physiological function (vitamin B6 biosynthesis is essential for the survival and virulence of Mycobacterium tuberculosis) [Mycobacterium tuberculosis]
Variants: H170N (site-directed mutagenesis) [Mycobacterium tuberculosis]
Subunits: from crystal structure, the asymmetric unit contains 3 Rv2606c molecules, and the dodecameric structure of the protein can be generated by applying crystallographic I222 symmetry, interfaces for the formation of dodecameric structure, overview [Mycobacterium tuberculosis]
Crystal structure: purified recombinant enzyme, hanging drop vapour diffusion method, mixing of 00.0015 ml of 22 mg/ml protein in 20 mM Tris-HCl, pH 8.0, and 5 mM 2-mercaptoethanol, with 0.0015 ml of reservoir solution, containing 8% PEG 8000, 0.1 M 3-[cyclohexylamino]-1-propanesulfonic acid, pH 10.5, and 0.2 M sodium chloride, and equilibration against 0.5 ml of reservoir solution, 20°C, X-ray diffraction structure determination and analysis at 1.8 A resolution, molecular replacement using the Thermotoga maritima PdxS, PDB code 2ISS [Mycobacterium tuberculosis]
Cloning: gene Rv2606c, recombinant expression of N-terminally His6-tagged enzyme with a TEV protease cleavage site in Escherichia coli strain B834 [Mycobacterium tuberculosis]
Purification: recombinant N-terminally His6-tagged enzyme from Escherichia coli strain B834 by nickel affinity chromatography and cleavage of the tag by TEV protease, followed by anion exchange chromatography and gel filtration to about 95% purity [Mycobacterium tuberculosis]
Application: drug development (the enzyme is a target for anti-tuberculosis agents development) [Mycobacterium tuberculosis]
Names used: PdxS [Mycobacterium tuberculosis]; pyridoxal biosynthesis lyase [Mycobacterium tuberculosis]; Rv2606c [Mycobacterium tuberculosis]

Itagaki, S.; Haga, M.; Oikawa, Y.; Sakoda, A.; Ohke, Y.; Sawada, H.; Eguchi, T.; Tamegai, H. Differences in the roles of a glutamine amidotransferase subunit of pyridoxal 5'-phosphate synthase between Bacillus circulans and Bacillus subtilis (2013), Biosci. Biotechnol. Biochem., 77, 1481-1485.
Organisms: Bacillus subtilis, Niallia circulans, Niallia circulans SANK 72073
Protein: genes pdxS and pdxT [Bacillus subtilis]; pdxT (Q8L1A7), pdxS (Q8L1A8) (pdxT (Q8L1A7): btrC2; gene btrC2; pdxS (Q8L1A8): pdxS; gene pdxS) [Niallia circulans, Niallia circulans SANK 72073]
Natural substrates and products: BtrC2 shows no catalytic activity as 2-deoxy-scyllo-inosose (DOI) synthase [Niallia circulans, Niallia circulans SANK 72073]; the enzyme catalyzes the conversion of ribose 5-phosphate and glyceraldehyde 3-phosphate to pyridoxal 5'-phosphate [Bacillus subtilis]
Function: malfunction (a btrC2 disruptant shows deficiency in growth and antibiotic production, and the addition of pyridoxal to the medium restores growth and short-term antibiotics production) [Niallia circulans]; proteins PdxS and PdxT interact physically and form the PLP synthase, PdxT is a glutamine amidotransferase subunit that donates an amido group from glutamine to the intermediate of the enzyme reaction [Bacillus subtilis]
Variants: generation of a gene btrC2 disruptant mutant strain 4-41, which shows deficiency in growth and antibiotic production, and the addition of pyridoxal to the medium restores growth and short-term antibiotics production [Niallia circulans]
Cloning: gene btrC2, DNA and amino acid sequence determination, genetic organization, gene btrC2 is not found in the butirosin-biosynthestic gene cluster, sequence comparison, gene complementation of a btrC2 disruptant by Bacillus subtilis gene pdxT, recombinant expression of untagged BtrC2 in Escherichia coli [Niallia circulans]; gene pdxS, DNA and amino acid sequence determination, genetic organization, recombinant expression of untagged protein encoded by pdxS in Escherichia coli [Niallia circulans]; genes pdxS and pdxT, genetic organization, expression of His-tagged PdxT in Escherichia coli [Bacillus subtilis]
Names used: PLP synthase [Bacillus subtilis, Niallia circulans]; pyridoxal 5'-phosphate synthase [Bacillus subtilis, Niallia circulans]

Belitsky, B.R. Role of PdxR in the activation of vitamin B6 biosynthesis in Listeria monocytogenes (2014), Mol. Microbiol., 92, 1113-1128.
Organisms: Listeria monocytogenes
Protein: pdxS (Q8Y5G2) (gene lmo2101 or pdxS, encoding a subunit of pyridoxal 5'-phosphate synthase)
Activators (+): PdxR (PdxR is a direct activator of the pdxST operon, has a regulatory function in de novo synthesis of pyridoxal 5'-phosphate, encoded by gene pdxR, PdxR is a member of the MocR/GabR subfamily with an N-terminal putative DNA-binding domain and a C-terminal aminotransferase-like domain. PdxR is also a negative autoregulator, and its ability to repress is increased by pyridoxal 5'-phosphate. PdxR-like proteins, for which PLP plays just a signalling role, form a separate functional group among the MocR/GabRtype proteins. Mutational analysis of the PdxR binding site, overview)
Variants: construction of a deletion-insertion mutant replacing both the pdxS and pdxT genes with a spectinomycin-resistance cassette, introduction into the chromosome of Listeria monocytogenes strain EGD-e. Cell growth is fully restored by addition of pyridoxal or by complementation of the mutation
Cloning: gene lmo2101 or pdxS, encoding a subunit of pyridoxal 5'-phosphate synthase, quantitative PCR expression analysis, determination of transcription start points of genes pdxS and pdxR, overview

Smith, A.M.; Brown, W.C.; Harms, E.; Smith, J.L. Crystal structures capture three states in the catalytic cycle of a pyridoxal phosphate (PLP) synthase (2015), J. Biol. Chem., 290, 5226-5239 .
Organisms: Geobacillus kaustophilus
Protein: pdxS (Q5L3Y2), pdxT (Q5L3Y1) (Q5L3Y2: subunit PdxS, Q5L3Y1: subunit PdxT)
Natural substrates and products: D-ribose 5-phosphate + D-glyceraldehyde 3-phosphate + L-glutamine -> pyridoxal 5'-phosphate + L-glutamate + 3 H2O + phosphate
Substrates and products: D-ribose 5-phosphate + D-glyceraldehyde 3-phosphate + NH3 -> pyridoxal 5'-phosphate + 4 H2O + phosphate; L-glutamine + H2O -> L-glutamate + NH3
KM: 0.01 mM for D-ribose 5-phosphate (pH 8.5, 37°C); 0.6 mM for L-glutamine (pH 8.5, 37°C, glutaminase activity); 1.06 mM for D-glyceraldehyde 3-phosphate (pH 8.5, 37°C)
kcat: 0.00017 s-1 for D-glyceraldehyde 3-phosphate (pH 8.5, 37°C); 0.00017 s-1 for D-ribose 5-phosphate (pH 8.5, 37°C); 0.001 s-1 for L-glutamine (pH 8.5, 37°C, glutaminase activity)
Subunits: oligomer (the intact enzyme includes 12 synthase and 12 glutaminase subunits)
Crystal structure: sitting drop vapor diffusion, to investigate the mechanism of the synthase subunit, crystal structures are obtained for three intermediate states of the Geobacillus stearothermophilus intact PLPS or its synthase subunit. The structures capture the synthase active site at three distinct steps in its complicated catalytic cycle, provide insights into the elusive mechanism, and illustrate the coordinated motions within the synthase subunit that separate the catalytic states
Cloning: expression in Escherichia coli strain BL21(DE3)
Names used: PLP synthase; PLPS